Organism: Arabidopsis thaliana
Source: PlantGSEA

Genes (23):
- EXO70D3 (exocyst subunit exo70 family protein D3)
- EXO70B2 (exocyst subunit exo70 family protein B2)
- EXO70G1 (exocyst subunit exo70 family protein G1)
- EXO70B1 (exocyst subunit exo70 family protein B1)
- EXO70H1 (exocyst subunit exo70 family protein H1)
- EXO70H5 (exocyst subunit exo70 family protein H5)
- EXO70H6 (exocyst subunit exo70 family protein H6)
- EXO70H4 (exocyst subunit exo70 family protein H4)
- EXO70C2 (exocyst subunit exo70 family protein C2)
- EXO70A3 (exocyst subunit exo70 family protein A3)
- EXO70C1 (exocyst subunit exo70 family protein C1)
- EXO70D2 (exocyst subunit exo70 family protein D2)
- EXO70F1 (exocyst subunit exo70 family protein F1)
- EXO70E2 (exocyst subunit exo70 family protein E2)
- EXO70A2 (exocyst subunit exo70 family protein A2)
- EXO70H3 (exocyst subunit exo70 family protein H3)
- EXO70A1 (exocyst subunit exo70 family protein A1)
- EXO70H7 (exocyst subunit exo70 family protein H7)
- EXO70H8 (exocyst subunit exo70 family protein H8)
- EXO70D1 (exocyst subunit exo70 family protein D1)
- EXO70H2 (exocyst subunit exo70 family protein H2)
- EXO70E1 (exocyst subunit exo70 family protein E1)
- EXO70G2 (exocyst subunit exo70 family protein G2)

Gene set: EXO70_EXOCYST_SUBUNIT_FAMILY
EXO70 exocyst subunit family
Collection: other
